Regulon: ModE regulon
Organism: Rhodoferax ferrireducens DSM 15236
Source: RegPrecise 3
Regulator type: Transcription factor
Regulation mode: repressor (activator)
Size: 4 genes in 2 operons
Method: comparative genomics reconstruction; positions are relative to the first gene's start codon
Biological process: Molybdenum homeostasis
Effector: Molybdate
Regulator family: ModE
Regulator locus tag: Rfer_2857
Regulog: ModE - Comamonadaceae

Regulated operons:
- modA-modB-modC. Site: CGCTATTCCTAATTAGAATAGCG at -90 (score 6.5). Genes: modA (Rfer_2858): Molybdate ABC transporter, substrate-binding protein; modB (Rfer_2859): Molybdate ABC transporter, permease protein; modC (Rfer_2860): Molybdate ABC transporter, ATP-binding protein.
- modE. Site: CGCTATTCTAATTAGGAATAGCG at -74 (score 6.9). Genes: modE (Rfer_2857): Molybdate-responsive transcriptional regulator ModE.
